defect in organelle trafficking protein DotB
KEGG ortholog K12203
Symbol: dotB, traJ
EC: 7.2.4.8
